A biochemical reaction

Equation:
CTP + 2-Aminoethylphosphonate <=> Diphosphate + CMP-2-aminoethylphosphonate

Compounds:
* Diphosphate (C00013, H4P2O7)
* CTP (C00063, C9H16N3O14P3)
* 2-Aminoethylphosphonate (C03557, C2H8NO3P)
* CMP-2-aminoethylphosphonate (C05673, C11H20N4O10P2)

Substrate-product pairs:
* 2-Aminoethylphosphonate / CMP-2-aminoethylphosphonate (RC00002)

Pathways:
* Phosphonate and phosphinate metabolism (map00440)
* Metabolic pathways (map01100)

The reaction described above: CTP:ethanolamine-phosphate cytidylyltransferase
KEGG reaction R04247

Enzymes:
* (2-aminoethyl)phosphonate cytidylyltransferase (EC 2.7.7.107)
* ethanolamine-phosphate cytidylyltransferase (EC 2.7.7.14)

Orthologs:
* ethanolamine-phosphate cytidylyltransferase (PCYT2, K00967): human PCYT2; budding yeast ECT1; Arabidopsis PECT1
* (2-aminoethyl)phosphonate cytidylyltransferase (pntC, K25574)

Cross-references:
* RHEA: 63451
